Reaction: L-alanine (MNXM1105732) [side 1] + L-glutamine (MNXM37) [side 2] = L-alanine (MNXM1105732) [side 2] + L-glutamine (MNXM37) [side 1]
Mass and charge balanced. Transport between compartments.
Compounds:
- L-alanine (MNXM1105732; chebi:57972), C3H7NO2, charge 0, SMILES C[C@H]([NH3+])C(=O)[O-]
- L-glutamine (MNXM37; chebi:58359), C5H10N2O3, charge 0, SMILES NC(=O)CC[C@H]([NH3+])C(=O)[O-]

The same reaction in each source database:
- BiGG: L-Alanine [cytosol] + L-Glutamine [extracellular] = L-Glutamine [cytosol] + L-Alanine [extracellular]
- VMH: L-alanine [extracellular] + L-glutamine [cytosol] => L-alanine [cytosol] + L-glutamine [extracellular]

Names: L-alanine/glutamine reversible exchange

Source identifiers: BiGG ALAGLNexR, VMH ALAGLNexR
MetaNetX MNXR95689
